nek1 (ZFIN:ZDB-GENE-040730-1)
GO-CAM causal activity model. Organism: Danio rerio.

Annotated activities:
- nek1 acts causally upstream of or within cilium assembly [mutant phenotype: PMID 26167768]
- nek1 acts causally upstream of or within cranial skeletal system development [mutant phenotype: PMID 26167768]